Type: protein
Organism: Homo sapiens

Curated causal relations that act on it:
- FANCG (Fanconi anemia group G protein) stabilizes [this protein].
  Evidence (PMID 19102630; Homo sapiens, lymphoblastoid cell line): In FA cells, deficiencies in FA proteins lead to decreased stability of alphaRIISp  These results demonstrate that one of the FA proteins, FANCG, contains a motif that interacts directly with the SH3 domain of alphaIISp. We propose that this binding of FANCG to alphaIISp may be important for the stability of alphaIISp in cells and the role alphaIISp plays in the DNA repair process. 
- SRC (Proto-oncogene tyrosine-protein kinase Src) up-regulates [this protein] by phosphorylation at Tyr1176 (AVQQQEVyGMMPRDE).
  Evidence (PMID 11971983; Homo sapiens): Using mutagenesis on recombinant peptides, we identified the residue y1176 located in the calpain cleavage site of alpha ii-spectrin, near the sh3 domain, as an in vitro substrate for src kinase and lmw-ptp a. phosphorylation of this residue decreases spectrin sensitivity to calpain in vitro.
- CASP3 (Caspase-3) down-regulates [this protein] by cleavage.
  Evidence (PMID 9624143; Homo sapiens, breast cancer cell, HeLa cell): Caspase-3 is required for alpha-fodrin cleavage but dispensable for cleavage of other death substrates in apoptosis.
- Caspase 3 complex (complex: CASP3) down-regulates [this protein] by cleavage.
  Evidence (PMID 9624143; Homo sapiens, breast cancer cell, HeLa cell): Caspase-3 is required for alpha-fodrin cleavage but dispensable for cleavage of other death substrates in apoptosis.

Regulated entity: SPTAN1
Identifier: Q13813
Protein name: Spectrin alpha chain, non-erythrocytic 1